galactarate dehydratase (D-threo-forming) (EC 4.2.1.158): catalytic mechanism

Galactarate dehydratase (D-threo-forming) enzymes catalyse the dehydration of galactarate. The product of this reaction is the enantiomer of the product of the galactarate dehydratase reaction catalysed by the L-talarate/galactarate dehydratase family in the mandelate racemase subgroup.
Reference protein: Galactarate dehydratase (D-threo-forming), OB2843 (Q8EMJ9) of Oceanobacillus iheyensis (strain DSM 14371 / CIP 107618 / JCM 11309 / KCTC 3954 / HTE831)
Reaction: galactarate(2-) (CHEBI:16537) => 3-deoxy-D-threo-hex-2-ulosarate(2-) (CHEBI:78267) + water (CHEBI:15377)

Mechanism proposal 1 (rating 3 of 3): A Tyr-Arg dyad is responsible for the abstraction of the proton alpha to the carbonyl group in the first step of a classical enolase reaction. A second tyrosine acts as the general acid in the second step, which results in the elimination of a water molecule. The final step of the reaction is an assisted keto-enol tautomerisation that is thought to be initiated by Tyr90, and regenerates the enzyme's ground state.
Step 1. Tyr164, activated by Arg162, abstracts the C2 proton from the galactarate substrate.
Step 2. The negatively charged intermediate collapses, eliminating water (with concomitant deprotonation of Tyr90).
Step 3. Tyr90 deprotonates the OH group of the interemdiate in an assisted keto-enol tautomerisation. This results in the regeneration of the active site and production of the final product.
Chemical components: dehydration, unimolecular elimination by the conjugate base, native state of enzyme regenerated, assisted keto-enol tautomerisation
References: Computation-Facilitated Assignment of the Function in the Enolase Superfamily: A Regiochemically Distinct Galactarate Dehydratase fromOceanobacillus iheyensis, (PMID:19883118)

Catalytic residues:
- Arg162 (Arg162 in PDB 3es7 chain A, CATH 3.20.20.120): electrostatic stabiliser, modifies pKa
- Tyr164 (Tyr164 in PDB 3es7 chain A, CATH 3.20.20.120): proton acceptor, proton donor
- His246 (His246 in PDB 3es7 chain A, CATH 3.20.20.120): metal ligand
- Asp193 (Asp193 in PDB 3es7 chain A, CATH 3.20.20.120): metal ligand
- Glu221 (Glu221 in PDB 3es7 chain A, CATH 3.20.20.120): metal ligand
- Thr297 (Thr297 in PDB 3es7 chain A, CATH 3.20.20.120): metal ligand
- Asp42 (Asp42 in PDB 3es7 chain A, CATH 3.30.390.10): metal ligand
- His45 (His45 in PDB 3es7 chain A, CATH 3.30.390.10): metal ligand
- Tyr90 (Tyr90 in PDB 3es7 chain A, CATH 3.30.390.10): proton acceptor, proton donor
